Ppp2r5a (MGI:MGI:2388479)
GO-CAM causal activity model. Organism: Mus musculus.

Annotated activities:
- Ppp2r5a has protein binding; input Ank2 [PMID 17416611]
Other statements:
- Ppp2r5a (located in M band (part of cardiac muscle cell; part of heart ventricle)) [PMID 17416611]
- Ppp2r5a (located in Z disc (part of cardiac muscle cell; part of heart ventricle)) [PMID 17416611]